Organism: Homo sapiens
Category: Metabolite Pathway / Metabolic

Description
Calcium glucoheptonate is a drug that is not metabolized by the human body as determined by current research and biotransformer analysis. Calcium glucoheptonate passes through the liver and is then excreted from the body mainly through the kidney.

Compounds and other labels in the diagram
Calcium; Liver

References
PMID 29126136

Pathway: Calcium glucoheptonate Drug Metabolism (SMP0130636, PW132304)